Acrylamide
organism not stated, Comparative Toxicogenomics Database, MeSH D020106

Acrylamide analog results in decreased activity of protein:
- PLA2G4A (PMID 18287786)

Interactions in context:
- CYP2E1 protein affects the metabolism of Acrylamide (PMID 21978862)
- CYP2E1 protein results in increased metabolism of Acrylamide (PMID 25980586, 26783003, 35750087)
- [CYP2E1 protein results in increased metabolism of Acrylamide] which results in increased chemical synthesis of glycidamide (PMID 25980586, 35750087)
